pentose phosphate pathway

Organisms with evidence: Arabidopsis thaliana col, Escherichia coli K-12 substr. MG1655
Source: MetaCyc
The source copy stores no step order; order and directions below are inferred from shared metabolites.

Reaction steps:
1. D-glucopyranose 6-phosphate + NADP+ => 6-phospho D-glucono-1,5-lactone + NADPH + H+ (EC 1.1.1.49; GLU6PDEHYDROG-RXN)
   enzyme: glucose-6-phosphate dehydrogenase [Methylobacillus flagellatus], encoded by zwf (Q9L9P7); inhibited by ATP, D-ribulose 5-phosphate
   enzyme: glucose-6-phosphate dehydrogenase [Saccharomyces cerevisiae], encoded by ZWF1 (YNL241C)
   enzyme: NADP+-dependent glucose-6-phosphate dehydrogenase [Escherichia coli], encoded by zwf (b1852); inhibited by NADPH (competitive); located in cytosol
   enzyme: glucose-6-phosphate 1-dehydrogenase [Leuconostoc mesenteroides], encoded by zwf (P11411); inhibited by pyridoxal 5'-phosphate (competitive), 1-fluoro-2,4-dinitrobenzene
   enzyme: glucose-6-phosphate 1-dehydrogenase [Homo sapiens], encoded by G6PD (P11413)
2. 6-phospho D-glucono-1,5-lactone + H2O => H+ + D-gluconate 6-phosphate (EC 3.1.1.31; 6PGLUCONOLACT-RXN)
   enzyme: 6-phosphogluconolactonase [Homo sapiens], encoded by H6PD (O95479); located in endoplasmic reticulum
   enzyme: 6-phosphogluconolactonase, gene not recorded
   enzyme: 6-phosphogluconolactonase [Homo sapiens], encoded by PGLS (O95336)
   enzyme: 6-phosphogluconolactonase [Escherichia coli], encoded by pgl (b0767); located in cytosol
   enzyme: 6-phosphogluconolactonase [Arabidopsis thaliana], encoded by AT5G24400; located in peroxisome, chloroplast
3. D-gluconate 6-phosphate + NADP+ => D-ribulose 5-phosphate + CO2 + NADPH (EC 1.1.1.44; RXN-9952)
   enzyme: 6-phosphogluconate dehydrogenase [Homo sapiens], encoded by PGD (P52209)
   enzyme: 6-phosphogluconate dehydrogenase, decarboxylating [Escherichia coli], encoded by gnd (b2029); inhibited by ATP (competitive), β-D-fructose 1,6-bisphosphate, D-ribulose 5-phosphate, NADPH (competitive); located in cytosol
   enzyme: 6-phosphogluconate dehydrogenase (decarboxylating) [Bacillus subtilis], encoded by gndA (BSU23860)
4. D-ribulose 5-phosphate <=> D-xylulose 5-phosphate (EC 5.1.3.1; RIBULP3EPIM-RXN)
   enzyme: ribulose-phosphate 3-epimerase [Mycoplasma pneumoniae], encoded by rpe (MPN_251)
   enzyme: ribulose phosphate 3-epimerase, gene not recorded
   enzyme: pentose-5-phosphate 3-epimerase, gene not recorded
   enzyme: ribulose-phosphate 3-epimerase [Escherichia coli], encoded by rpe (b3386); cofactors: Fe2+; located in cytosol
   enzyme: pentose-5-phosphate 3-epimerase [Synechocystis sp. PCC 6803], encoded by rpe
   enzyme: pentose-5-phosphate 3-epimerase [Escherichia coli], encoded by rpe
5. D-erythrose 4-phosphate + D-xylulose 5-phosphate <=> β-D-fructofuranose 6-phosphate + D-glyceraldehyde 3-phosphate (EC 2.2.1.1; 2TRANSKETO-RXN)
   enzyme: D-fructose 6-phosphate:D-glyceraldehyde-3-phosphate glycolaldehydetransferase, gene not recorded (protein transketolase)
   enzyme: transketolase [Escherichia coli], encoded by tktA (b2935); cofactors: thiamine diphosphate, Mn2+; inhibited by superoxide (irreversible); located in cytosol
   enzyme: transketolase [Mycoplasma pneumoniae], encoded by tktA (MPN_082); cofactors: thiamine diphosphate
   enzyme: transketolase [Escherichia coli], encoded by tktB (b2465); located in cytosol
   enzyme: D-fructose 6-phosphate:D-glyceraldehyde-3-phosphate glycolaldehydetransferase [Synechocystis sp. PCC 6803], encoded by tktA
6. β-D-fructofuranose 6-phosphate + D-erythrose 4-phosphate <=> D-sedoheptulose 7-phosphate + D-glyceraldehyde 3-phosphate (EC 2.2.1.2; TRANSALDOL-RXN)
   enzyme: transaldolase [Escherichia coli], encoded by talB (b0008); inhibited by L-glyceraldehyde (competitive), aldehydo-D-arabinose 5-phosphate (competitive), tris, phosphate (competitive); located in cytosol
7. D-ribulose 5-phosphate <=> D-ribose 5-phosphate (EC 5.3.1.6; RIB5PISOM-RXN)
   enzyme: ribose-5-phosphate isomerase A [Escherichia coli], encoded by rpiA (b2914); inhibited by aldehydo-D-arabinose 5-phosphate, AMP; located in cytosol
   enzyme: ribose 5-phosphate isomerase, gene not recorded
   enzyme: ribose-5-phosphate isomerase [Escherichia coli], encoded by rpiB (b4090); inhibited by iodoacetate; located in cytosol
   enzyme: ribose 5-phosphate isomerase [Synechocystis sp. PCC 6803], encoded by rpiA
   follows step 3
8. D-ribose 5-phosphate + D-xylulose 5-phosphate <=> D-sedoheptulose 7-phosphate + D-glyceraldehyde 3-phosphate (EC 2.2.1.1; 1TRANSKETO-RXN)
   enzyme: sedoheptulose-7-phosphate:D-glyceraldehyde-3-phosphate glycoaldehyde transferase, gene not recorded (protein transketolase)
   enzyme: transketolase [Escherichia coli], encoded by tktB (b2465); located in cytosol
   enzyme: transketolase [Escherichia coli], encoded by tktA (b2935); cofactors: thiamine diphosphate, Mn2+, Mg2+; inhibited by aldehydo-D-arabinose 5-phosphate (competitive), 2'-methoxythiamine pyrophosphate; located in cytosol
   enzyme: sedoheptulose-7-phosphate:D-glyceraldehyde-3-phosphate glycoaldehyde transferase [Synechocystis sp. PCC 6803], encoded by tktA
   follows step 4

Genes (16): zwf, ZWF1, G6PD, H6PD, PGLS, pgl, AT5G24400, PGD, gnd, gndA, rpe, tktA, tktB, talB, rpiA, rpiB

Identifier: PENTOSE-P-PWY
Synonyms: pentose shunt; hexose monophosphate shunt; phosphogluconate pathway; superpathway of oxidative and non-oxidative branches of pentose phosphate pathway
Pathway class: Pentose Phosphate Pathways
Part of: superpathway of glucose and xylose degradation
Sub-pathways: pentose phosphate pathway (non-oxidative branch) I; pentose phosphate pathway (oxidative branch) I
Expected taxonomic range: Bacteria; Eukaryota
Key reactions: transaldolase

Summary:
General Background

The pentose phosphate pathway is an alternative way of oxidizing glucose, and in this pathway the oxidation is coupled to NADPH synthesis. As a result, the pentose phosphate pathway is a major source of reducing equivalents for biosynthesis reactions. The pentose phosphate pathway is also important for the conversion of hexoses to pentoses [Zubay83].

About This Pathway

The pentose phosphate pathway is one of the three essential pathways of central metabolism. It supplies three of Escherichia coli's 13 precursor metabolites (compounds needed for the biosyntheses): D-ribose 5-phosphate, D-sedoheptulose 7-phosphate, and D-erythrose 4-phosphate. Regardless of the carbon source upon which Escherichia coli is growing, some carbon must flow through the pentose phosphate pathway to meet the cell's requirements for these metabolites. In addition this pathway is an important source of NADPH, which is also needed for biosyntheses. The pathway begins with one intermediate of glycolysis, β-D-glucose 6-phosphate, and ends with the formation of two others, β-D-fructofuranose 6-phosphate and D-glyceraldehyde 3-phosphate.

For convenience, the pentose phosphate pathway is commonly divided into its preliminary oxidative portion, in which β-D-glucose 6-phosphate is oxidized to D-ribulose 5-phosphate, and its subsequent non-oxidative portion in which through a series of transaldolase and transketolase reactions, D-ribulose 5-phosphate is converted into β-D-fructofuranose 6-phosphate and D-glyceraldehyde 3-phosphate.
